Simplified scheme of possible pathways for the biosynthesis of SA in Arabidopsis: In Arabidopsis, SA is primarily synthesized via the isochorismate pathway
The Multifaceted Functions of Plant Asparagine Synthetase: Regulatory Mechanisms and Functional Diversity in Growth and Defense. Gang Qiao, et al. Plants (Basel). 2026 Feb;15(3). PMC12899330, F4

Simplified scheme of possible pathways for the biosynthesis of SA in Arabidopsis: In Arabidopsis, SA is primarily synthesized via the isochorismate pathway. This review adds a key focus on the origin of Glu in plants, which can be produced through AS synthesis. Subsequently, Glu conjugates with isochorismate and, under the action of PBS3, generates isochorismate-9-Glu. The relevant enzymes and their abbreviations are as follows: Isochorismate Synthase (ICS), Phenylalanine Ammonia Lyase (PAL), Enhanced Disease Susceptibility 5 (EDS5), avrPphB Susceptible 3 (PBS3), Enhanced Pseudomonas Susceptibility 1 (EPS1), Abnormal Inflorescence Meristem 1 (AIM1), and Benzoic Acid 2-Hydroxylase (BA2H). Adapted from [81]
